Carbamoyl phosphate synthetase complex
Organism: Escherichia coli K-12
Complex Portal accession: CPX-1937
Also called: Carbamoyl phosphate synthetase complex; CPS
Assembly: Heterooctamer

Plays a key role in both pyrimidine and arginine biosynthesis by catalyzing the production of carbamoyl phosphate from one molecule of bicarbonate, two molecules of MgATP, and one molecule of glutamine. Consists of two polypeptide chains referred to as the small and large subunits, which contain a total of three separate active sites that are connected by an intramolecular tunnel. The small subunit harbors one of these active sites and is responsible for the hydrolysis of glutamine to glutamate and ammonia. The large subunit binds the two required molecules of MgATP and is involved in assembling the final product. Compounds such as L-ornithine, UMP, and IMP allosterically regulate the enzyme.

Gene Ontology: carbamoyl-phosphate synthase (glutamine-hydrolyzing) activity (GO:0004088); carbamoyl-phosphate synthase complex (GO:0005951); arginine biosynthetic process (GO:0006526)

Components:
1. carB (Carbamoyl phosphate synthase large chain, UniProt P00968), 4 copies
2. carA (Carbamoyl phosphate synthase small chain, UniProt P0A6F1), 4 copies

EC: 6.3.5.5
Rhea reactions: RHEA:18633
PDB structures: 1A9X, 1BXR, 1CE8
Evidence: physical interaction evidence used in manual assertion (ECO:0000353); intact:EBI-1026932
References: PMID 10428826